Malonyl-CoA biosynthesis in Calycanthus floridus var. glaucus (Eastern sweetshrub) (Calycanthus fertilis var. ferax)

Class: Lipid metabolism

Sub-pathway: malonyl-CoA from acetyl-CoA
Step 1 of 1: Acetyl-coenzyme A carboxylase carboxyl transferase subunit beta, chloroplastic, gene accD, UniProt Q7YIX5, EC 2.1.3.15
  N(6)-carboxybiotinyl-L-lysyl-[protein] + acetyl-CoA = N(6)-biotinyl-L-lysyl-[protein] + malonyl-CoA [RHEA:54728]
  Cofactors: Zn(2+)
  Location: Plastid, chloroplast stroma
  Evidence for the pathway: by sequence model
